A compound

[Properties]
- Formula: C7H5N3O6
- Exact mass: 227.0178
- Mol weight: 227.13

[Reactions]
- this compound + 2 NADPH + 2 H+ <=> 4-Hydroxylamino-2,6-dinitrotoluene + 2 NADP+ + H2O (R08014, EC 1.-.-.-)
- this compound + 2 NADH + 2 H+ <=> 4-Hydroxylamino-2,6-dinitrotoluene + 2 NAD+ + H2O (R08017, EC 1.-.-.-)
- this compound + 2 NADH + 2 H+ <=> 2-Hydroxylamino-4,6-dinitrotoluene + 2 NAD+ + H2O (R08042, EC 1.-.-.-)

[Pathways]
- Nitrotoluene degradation (map00633)
- Microbial metabolism in diverse environments (map01120)

This compound is Trinitrotoluene.
KEGG compound C16391
Also called: 2,4,6-Trinitrotoluene

[Cross-references]
- CAS: 118-96-7
- PubChem: 47205689
- ChEBI: 46053
- PDB-CCD: TNL[PDBj]
- J-GLOBAL: J2.477E
